LPS lipid A biosynthesis in Staphylococcus carnosus (strain TM300)

Class: Bacterial outer membrane biogenesis

Member: Bifunctional protein GlmU, gene glmU (Sca_0149), UniProt B9DLD6, EC 2.7.7.23, 2.3.1.157
  alpha-D-glucosamine 1-phosphate + acetyl-CoA = N-acetyl-alpha-D-glucosamine 1-phosphate + CoA + H(+) [RHEA:13725]
  N-acetyl-alpha-D-glucosamine 1-phosphate + UTP + H(+) = UDP-N-acetyl-alpha-D-glucosamine + diphosphate [RHEA:13509]
  Cofactors: Mg(2+)
  Location: Cytoplasm
  Function: Catalyzes the last two sequential reactions in the de novo biosynthetic pathway for UDP-N-acetylglucosamine (UDP-GlcNAc). The C-terminal domain catalyzes the transfer of acetyl group from acetyl coenzyme A to glucosamine-1-phosphate (GlcN-1-P) to produce N-acetylglucosamine-1-phosphate (GlcNAc-1-P), which is converted into UDP-GlcNAc by the transfer of uridine 5-monophosphate (from uridine 5-triphosphate), a reaction catalyzed by the N-terminal domain.
  Evidence for the pathway: by sequence model
